Malondialdehyde
Channa striata, Comparative Toxicogenomics Database, MeSH D008315

Effects on cell and tissue processes:
- [bisphenol S results in increased lipid oxidation] which results in increased abundance of Malondialdehyde, in Liver (PMID 38348707)
